Left side:
- 1-chloropropane: CHEBI:747004; formula C3H7Cl, charge 0
- H2O [water]: CHEBI:15377; formula H2O, charge 0; SMILES O
Right side:
- 1-propanol [propan-1-ol]: CHEBI:28831; formula C3H8O, charge 0; SMILES CCCO
- chloride: CHEBI:17996; formula Cl, charge -1; SMILES [Cl-]
- H(+) [hydron]: CHEBI:15378; formula H, charge 1; SMILES [H+]
Status: approved, chemically balanced.

Literature: PMID:4019411

These participants make up RHEA:89467: 1-chloropropane + H2O = 1-propanol + chloride + H(+)
Specific form of: 1-haloalkane + H2O = a halide anion + a primary alcohol + H(+) (RHEA:19081)
